Target: GOLGA1
Organism: Homo sapiens
Identifier: Q92805
Protein name: Golgin subfamily A member 1

Regulation collected from pathway and interaction resources:
NR1I2 (Nuclear receptor subfamily 1 group I member 2) induces transcription of GOLGA1 [HTRI, HTRIdb, DoRothEA confidence D; PMID 19129222]
Binding partners, no direction known: ARL1 [HPRD, Lit-BM-17; PMID 12972563]; ATF4 [HuRI, InnateDB, IntAct; PMID 25416956, 32296183]; GOLGA1 [HINT, HPRD; PMID 14718928, 15654769]; TFIP11 [HuRI, IntAct; PMID 25416956, 32296183]; VPS52 [HuRI, IntAct; PMID 25416956, 32296183]

Intercellular roles and location: intracellular